HTATIP-UBE2N (HTATIP(KAT5)-UBE2N(UBC13))
Signalling relations curated in SPIKE. Organism: Homo sapiens.
Involved in ubiquitination and acetylation of H2AX DNA Damage-Dependent Acetylation and Ubiquitination of H2AXEnhances Chromatin Dynamics MOLECULAR AND CELLULAR BIOLOGY, Oct. 2007, p. 7028-7040 Vol. 27, No. 20

- Complex with members: KAT5, UBE2N
- Downstream: HTATIP-UBE2N activates (+) H2AX by acetylation [Ikura 2007, PMID 17709392]